Relations of Homo sapiens NBPF13P in Comparative Toxicogenomics Database, through Pathway Commons

NBPF13P is affected by Lasiocarpine [PMID 32234424]; N-Nitrosopyrrolidine [PMID 32234424]; O-methyleugenol [PMID 32234424]; benzo[a]pyrene [PMID 32234424].